EC 1.5.3.4: N6-methyl-lysine oxidase (BRENDA)
Reaction: N6-methyl-L-lysine + H2O + O2 = L-lysine + formaldehyde + H2O2
Class: Oxidoreductases > Acting on the CH-NH group of donors > With oxygen as acceptor
Synonyms: epsilon-alkyl-L-lysine:oxygen oxidoreductase, epsilon-alkyllysinase, epsilon-N-methyllysine demethylase, More, N6-methyllysine oxidase, oxidase, N6-methyllysine

Protein:
- Rattus norvegicus, Canis lupus familiaris, Cavia porcellus, Columba sp., Gallus gallus, Mesocricetus auratus, Mus musculus, Oryctolagus cuniculus [Paik 1974, Kim 1964, Paik 1984]
- low activity; Felis catus [Kim 1964]

Reaction and mechanism:
- N6-methyl-L-lysine + H2O + O2 = L-lysine + formaldehyde + H2O2 (mechanism); Rattus norvegicus [Paik 1974]

Natural substrates and products:
- epsilon-N-methyl groups in protein-bound methyllysine residues + O2 + H2O => demethylated lysine residues + formaldehyde + H2O2 (methylation of lysyl residues is catalyzed by S-adenosylmethionine:protein (lysine) N-methyltransferase); Rattus norvegicus [Paik 1984]
- epsilon-N-methyl groups in protein-bound methyllysine residues + O2 + H2O => demethylated lysine residues + formaldehyde + H2O2 (protein: e.g. histones); Rattus norvegicus [Paik 1984]

Substrates and products:
- activity restricted to epsilon-N-alkyllysine derivatives; Rattus norvegicus [Kim 1964]
- demethylation involves an electron transport system: FAD is the physiological electron acceptor, phenazine methosulfate as artificial and more efficient electron acceptor than FAD, final electron acceptor is oxygen or 2,6-dichlorophenolindophenol; Rattus norvegicus [Paik 1974]
- not: delta-N-monomethyl-L-ornithine; Rattus norvegicus [Paik 1974, Kim 1964, Paik 1984]
- not: several acyl derivatives, alpha-N-methyl-L-lysine; Rattus norvegicus [Kim 1964]
- 6-(methylamino)-2-oxohexanoic acid + H2O + O2 -> 6-amino-2-oxohexanoic acid + formaldehyde + H2O2; Rattus norvegicus [Paik 1984]
- 6-(methylamino)-2-oxohexanoic acid + H2O + O2 -> 6-amino-2-oxohexanoic acid + formaldehyde + H2O2 (15% of the activity with N6-methyl-L-lysine); Rattus norvegicus [Kim 1964]
- 6-(methylamino)-2-oxohexanoic acid + H2O + O2 -> 6-amino-2-oxohexanoic acid + formaldehyde + H2O2 (free alpha-amino group is not required for susceptibility); Rattus norvegicus [Paik 1974, Kim 1964]
- N6,N6-dimethyl-L-lysine + O2 + H2O -> L-lysine + formaldehyde + H2O2; Rattus norvegicus [Paik 1974, Paik 1984]
- N6,N6-dimethyl-L-lysine + O2 + H2O -> L-lysine + formaldehyde + H2O2 (46% of the activity with N6-methyl-L-lysine, it may be oxidized by a different enzyme); Rattus norvegicus [Kim 1964]
- N6,N6-dimethyl-L-lysine + O2 + H2O -> L-lysine + formaldehyde + H2O2 (enzyme consumes per molecule N6,N6-dimethyl-L-lysine one molecule of oxygen); Rattus norvegicus [Kim 1964]
- N6-ethyl-L-lysine + H2O + O2 -> L-lysine + acetaldehyde + H2O2 (about 50% of the activity with N6-methyl-L-lysine); Rattus norvegicus [Kim 1964]
- N6-methyl-D-lysine + H2O + O2 -> D-lysine + formaldehyde + H2O2 (11% of the activity with epsilon-N-methyl-L-lysine); Rattus norvegicus [Paik 1974, Kim 1964]
- N6-methyl-L-lysine + O2 + H2O -> L-lysine + formaldehyde + H2O2; Gallus gallus, Cavia porcellus, Mus musculus, Oryctolagus cuniculus, Canis lupus familiaris, Mesocricetus auratus, Felis catus, Columba sp. [Kim 1964]
- N6-methyl-L-lysine + O2 + H2O -> L-lysine + formaldehyde + H2O2 (enzyme consumes per mol N6-methyl-L-lysine half a mol of oxygen); Rattus norvegicus [Kim 1964]
- N6-methyl-L-lysine + O2 + H2O -> L-lysine + formaldehyde + H2O2 (highest enzyme activity); Rattus norvegicus [Kim 1964]
- N6-methyl-L-lysine + O2 + H2O => L-lysine + formaldehyde + H2O2; Rattus norvegicus [Paik 1984]
- N6-methyl-L-lysine + O2 + H2O => L-lysine + formaldehyde + H2O2 (enzyme consumes per mol N6-methyl-L-lysine half a mol of oxygen; product: equimolar amounts of L-lysine and formaldehyde); Rattus norvegicus [Paik 1974]
- N6-methyl-L-lysine + O2 + H2O => L-lysine + formaldehyde + H2O2 (reaction in reverse direction, i.e. methylation of L-lysine, is probably catalyzed by protein methylase III; product: equimolar amounts of L-lysine and formaldehyde); Rattus norvegicus [Paik 1974]
- N6-methyl-L-lysyl-histone + O2 + H2O -> histone + formaldehyde + H2O2; Rattus norvegicus [Paik 1984]

Cofactors:
- no cofactor requirement; Rattus norvegicus [Kim 1964]
- FAD (enzyme is most likely a flavoprotein); Rattus norvegicus [Kim 1964]
- FAD (physiological electron acceptor, not required with whole homogenate, but required for partially purified enzyme); Rattus norvegicus [Paik 1974]

Activators (+):
- phosphate (stimulates enzyme in prepared mitochondrial fraction, but inhibits activity in crude homogenate); Rattus norvegicus [Kim 1964]

Inhibitors (-):
- not inhibited by semicarbazide; Rattus norvegicus [Kim 1964]
- 2,6-dichlorophenolindophenol; Rattus norvegicus [Paik 1974]
- 2,6-dichlorophenolindophenol (inhibitory toward the partially purified enzyme); Rattus norvegicus [Paik 1984]
- ascorbic acid (moderate inhibition); Rattus norvegicus [Kim 1964]
- Co2+ (inhibitory at 1.2 mM concentration); Rattus norvegicus [Paik 1984]
- Co2+ (strong inhibitory effect); Rattus norvegicus [Kim 1964]
- FAD (moderate inhibition); Rattus norvegicus [Kim 1964]
- FMN (moderate inhibition); Rattus norvegicus [Kim 1964]
- KCN (1.3 mM, about 40% inhibition); Rattus norvegicus [Kim 1964, Paik 1984]
- Mn2+ (moderate inhibition); Rattus norvegicus [Kim 1964]
- NADH (moderate inhibition); Rattus norvegicus [Kim 1964]
- Ni2+ (inhibitory at 1.2 mM concentration); Rattus norvegicus [Paik 1984]
- Ni2+ (strong inhibitory effect); Rattus norvegicus [Kim 1964]
- phosphate (inhibits activity in crude homogenate, but stimulates enzyme in prepared mitochondrial fraction); Rattus norvegicus [Kim 1964]
- Zn2+ (inhibitory at 1.2 mM concentration); Rattus norvegicus [Paik 1984]
- Zn2+ (strong inhibitory effect); Rattus norvegicus [Kim 1964]

KM:
- 0.87 mM for N6,N6-dimethyl-L-lysine; Rattus norvegicus [Kim 1964]
- 1.05 mM for N6-methyl-L-lysine; Rattus norvegicus [Paik 1984]
- 1.05 mM for N6-methyl-L-lysine (crude extract); Rattus norvegicus [Paik 1974]
- 1.63 mM for N6-methyl-L-lysine; Rattus norvegicus [Kim 1964]
- 1.9 mM for N6-methyl-L-lysine (partially purified enzyme); Rattus norvegicus [Paik 1974]
- 5.95 mM for N6-ethyl-L-lysine; Rattus norvegicus [Kim 1964]

Specific activity:
- values in dependence of different incubation mixtures; Rattus norvegicus [Paik 1974]
- 0.00106 µmol/min/mg (N6-methyl-L-lysyl-histone); Rattus norvegicus [Paik 1984]
- 0.0044 µmol/min/mg; Rattus norvegicus [Kim 1964]
- 0.0283 µmol/min/mg (11fold purified enzyme); Rattus norvegicus [Paik 1974]
- 0.0283 µmol/min/mg (N6-methyl-L-lysine); Rattus norvegicus [Paik 1984]
- 0.0433 µmol/min/mg (16fold purified enzyme); Rattus norvegicus [Paik 1974, Paik 1984]

Localisation:
- mitochondrion (60% of the activity in rat kidney is present in the mitochondrial fraction); Rattus norvegicus [Kim 1964]
- mitochondrion (exclusive localization); Rattus norvegicus [Paik 1974]
- particle-bound; Rattus norvegicus [Paik 1974, Kim 1964]

Source tissue:
- kidney; Cavia porcellus, Mus musculus, Canis lupus familiaris, Rattus norvegicus [Kim 1964, Paik 1984]
- kidney (higher activity than in liver); Gallus gallus, Rattus norvegicus, Oryctolagus cuniculus, Mesocricetus auratus, Felis catus, Columba sp. [Kim 1964]
- kidney (highest activity); Rattus norvegicus [Kim 1964]
- kidney (low enzyme activity in young rat, increases to the adult level, highest level of demethylation activity); Rattus norvegicus [Paik 1974]
- liver; Mus musculus, Canis lupus familiaris [Kim 1964]
- liver (low activity); Gallus gallus, Cavia porcellus, Columba sp. [Kim 1964]
- liver (low enzyme activity in young rat, increases to the adult level, after kidney next highest level of demethylation activity); Rattus norvegicus [Paik 1974]
- liver (lower activity than in kidney); Gallus gallus, Rattus norvegicus, Oryctolagus cuniculus, Mesocricetus auratus, Felis catus, Columba sp. [Kim 1964]

Molecular weight:
- 100000-200000 Da (gel filtration); Rattus norvegicus [Paik 1974]

pH optimum:
- 7 (partially purified enzyme); Rattus norvegicus [Kim 1964]
- 7.2; Rattus norvegicus [Paik 1974]
- 7.2 (phosphate buffer); Rattus norvegicus [Paik 1984]

pH range:
- 6-7.8 (pH 6: about 10% of activity maximum, pH 7.8: about 15% of activity maximum); Rattus norvegicus [Kim 1964]
- 6-8 (pH 6: about 35% of activity maximum, pH 8: about 50% of activity maximum); Rattus norvegicus [Paik 1974]

Temperature optimum:
- 38 °C (assay at); Rattus norvegicus [Kim 1964]

Thermal stability:
- enzyme is resistant to heat, far more stable in presence of substrates; Rattus norvegicus [Kim 1964]
- 55 °C (4 min: 70% loss of activity, 10 min: complete loss of activity); Rattus norvegicus [Paik 1974]

Stability:
- 10% glycerol protects enzyme from inactivation during Sephadex G-200 column chromatography; Rattus norvegicus [Paik 1974]

Purification:
- 16fold partial purification; Rattus norvegicus [Paik 1974, Paik 1984]
- 2.78fold partial purification; Rattus norvegicus [Kim 1964]
- enzyme from kidney; Rattus norvegicus [Paik 1974, Kim 1964, Paik 1984]

Names used:
- identical to histone demethylase; Rattus norvegicus [Paik 1974]
- same enzyme is responsible for the demethylation of epsilon-N-methyl-L-lysine and of methylated histone; Rattus norvegicus [Paik 1984]

References:
[Paik 1974] Paik, W.K.; Kim, S. epsilon-Alkyllysinase. New assay method, purification, and biological significance (1974), Arch. Biochem. Biophys., 165, 369-378.
[Kim 1964] Kim, S.; Benoiton, L.; Woon Ki Paik Epsilon-alkyllysinase. Purification and properties of the enzyme (1964), J. Biol. Chem., 239, 3790-3796.
[Paik 1984] Paik, W.K.; DiMaria, P. Enzymatic methylation and demethylation of protein-bound lysine residues (1984), Methods Enzymol., 106, 274-287.